EC 1.13.12.4: lactate 2-monooxygenase

Reaction catalysed:
- (S)-lactate + O2 = acetate + CO2 + H2O
Other names: lactate oxidase; lactate oxidative decarboxylase; lactate oxygenase
Comments:
- Formerly EC 1.1.3.2.
Class: Oxidoreductases (EC 1.-.-.-) > Acting on single donors with incorporation of molecular oxygen (oxygenases). The oxygen incorporated need not be derived from O2 (EC 1.13.-.-) > With incorporation of one atom of oxygen (internal monooxygenases or internal mixed function oxidases) (EC 1.13.12.-)
Rhea reactions: (S)-lactate + O2 = acetate + CO2 + H2O (RHEA:16513)
Cofactors recorded on its proteins: FMN (1)

Swiss-Prot proteins (1 in 1 organisms):
- Mycolicibacterium smegmatis (Mycobacterium smegmatis): P21795
